Pathway: UMP biosynthesis via de novo pathway
Organism: Porphyra purpurea (Red seaweed) (Ulva purpurea)

Class: Pyrimidine metabolism

Sub-pathway: (S)-dihydroorotate from bicarbonate
Step 1 of 3: Carbamoyl phosphate synthase small chain, gene carA, UniProt P51201, EC 6.3.5.5
  hydrogencarbonate + L-glutamine + 2 ATP + H2O = carbamoyl phosphate + L-glutamate + 2 ADP + phosphate + 2 H(+) [RHEA:18633]
  L-glutamine + H2O = L-glutamate + NH4(+) [RHEA:15889]
  Location: Plastid, chloroplast
  Evidence for the pathway: by sequence model
